1-deoxy-D-xylulose 5-phosphate biosynthesis in Rhodopseudomonas palustris (strain ATCC BAA-98 / CGA009)

Class: Metabolic intermediate biosynthesis

Sub-pathway: 1-deoxy-D-xylulose 5-phosphate from D-glyceraldehyde 3-phosphate and pyruvate
Step 1 of 1: 1-deoxy-D-xylulose-5-phosphate synthase, gene dxs (RPA0952), UniProt Q6NB76, EC 2.2.1.7
  D-glyceraldehyde 3-phosphate + pyruvate + H(+) = 1-deoxy-D-xylulose 5-phosphate + CO2 [RHEA:12605]
  Cofactors: Mg(2+), thiamine diphosphate
  Function: Catalyzes the acyloin condensation reaction between C atoms 2 and 3 of pyruvate and glyceraldehyde 3-phosphate to yield 1-deoxy-D-xylulose-5-phosphate (DXP).
  Evidence for the pathway: by sequence model
